A KEGG ortholog group

Functional classification:
- KEGG Orthology (KO) > Brite Hierarchies > Protein families: genetic information processing > Chaperones and folding catalysts
- Chaperones and folding catalysts > Other chaperones and cochaperones > Others

Name of this ortholog: bundle-sheath defective-2
KEGG ortholog K27953
Symbol: BSD2

Genes in model organisms:
- Arabidopsis thaliana (thale cress): AT3G47650
- Oryza sativa japonica (Japanese rice): 4340929

References:
- Aigner H et al. Plant RuBisCo assembly in E. coli with five chloroplast chaperones including BSD2. Science 358:1272-1278 (2017) PMID:29217567
